Organism: Homo sapiens
Category: Metabolic

Proteins
Cytochrome P450 3A4 (CYP3A4, P08684)

Compounds and other labels in the diagram
Benzthiazide; Nifedipine

Summary
Metabolites of Benzthiazide are predicted with biotransformer.

References
PMID 35536252, PMID 11181494, PMID 3460094, PMID 3267210

Pathway: Benzthiazide Predicted Metabolism Pathway (SMP0174516, PW176191)